5-keto-4-deoxyuronate (cpd16126) in ModelSEED biochemistry

formula C6H7O6, charge -1, mass 0.0; SMILES O=C[C@H](O)[C@@H](O)CC(=O)C(=O)[O-]; InChIKey IMUGYKFHMJLTOU-UCORVYFPSA-M

Synonyms: (4S,5R)-4,5-dihydroxy-2,6-dioxohexanoate; 4,5-dihydroxy-2,6-dioxo-hexanoate; 4-deoxy-5-ketouronic acid; 4-deoxy-L-threo-5-hexosulose uronate; 4-deoxy-L-threo-hex-5-ulosuronate; 5-dehydro-4-deoxy-D-glucuronate; DKI

MetaCyc CPD-37; ChEBI 17117

Formed in:
- 4-(4-Deoxy-alpha-D-gluc-4-enuronosyl)-D-galacturonate <=> 2 5-keto-4-deoxyuronate (rxn20491, EC 4.2.2.6)
- Digalacturonate => D-Galacturonate + 5-keto-4-deoxyuronate (rxn21843, EC 4.2.2.-)
- delta4,5-unsaturated trigalacturonate => 4-(4-Deoxy-alpha-D-gluc-4-enuronosyl)-D-galacturonate + 5-keto-4-deoxyuronate (rxn21845, EC 4.2.2.-)
- H2O + 2-O-(4-deoxy-beta-L-threo-hex-4-enopyranuronosyl)-alpha-L-rhamnopyranose <=> alpha-L-Rhamnose + 5-keto-4-deoxyuronate (rxn22501, EC 3.2.1.172)
- H2O + 4-Deoxy-beta-D-gluc-4-enuronosyl-(1,3)-N-acetyl-D-galactosamine 6-sulfate <=> N-Acetyl-D-galactosamine 6-sulfate + 5-keto-4-deoxyuronate (rxn22504, EC 3.2.1.180)
- H2O + 4-Deoxy-beta-D-gluc-4-enuronosyl-(1,3)-N-acetyl-D-galactosamine <=> N-Acetyl-beta-D-galactosamine + 5-keto-4-deoxyuronate (rxn22505, EC 3.2.1.179)
- H2O + beta-D-4-Deoxy-delta4-GlcA-(1->4)-beta-D-Glc-(1->4)-alpha-L-Rha-(1->3)-beta-D-Glc <=> 5-keto-4-deoxyuronate + beta-D-Glc-(1->4)-alpha-L-Rha-(1->3)-beta-D-Glc (rxn22732, EC 3.2.1.179)
- H2O + 2-O-(4-deoxy-beta-L-threo-hex-4-enopyranuronosyl)-alpha-L-rhamnopyranose <=> L-Rhamnose + 5-keto-4-deoxyuronate (rxn49979)
- H2O + beta-D-4-deoxy-Delta(4)-GlcpA-(1->3)-beta-D-GalpNAc6S <=> N-Acetyl-D-galactosamine 6-sulfate + 5-keto-4-deoxyuronate (rxn50014)
- H2O + beta-D-4-deoxy-Delta(4)-GlcpA-(1->3)-beta-D-GalpNAc <=> N-Acetyl-beta-D-galactosamine + 5-keto-4-deoxyuronate (rxn50015)
- H2O + 3-(4-Deoxy-beta-D-gluc-4-enuronosyl)-N-acetyl-D-glucosamine <=> N-Acetyl-beta-D-galactosamine + 5-keto-4-deoxyuronate (rxn50017)
Consumed in:
- 5-keto-4-deoxyuronate <=> 2,5-diketo-3-deoxygluconate (rxn11039, EC 5.3.1.17)
- 5-keto-4-deoxyuronate => 5-Dehydro-4-deoxy-D-glucuronate (rxn23226)
- H+ + 5-keto-4-deoxyuronate + NADH-P-OR-NOP <=> 2-keto-3-deoxygluconate + NAD-P-OR-NOP (rxn23338)
- NADPH + H+ + 5-keto-4-deoxyuronate <=> NADP + 2-keto-3-deoxygluconate (rxn37174)
- NADH + H+ + 5-keto-4-deoxyuronate <=> NAD + 2-keto-3-deoxygluconate (rxn37175)
- 5-keto-4-deoxyuronate <=> 2,5-Diketo-3-deoxy-D-gluconate (rxn42006, EC 5.3.1.17)